Organism: Thunnus albacares
EC: 4.2.1.11
Specific function: Multifunctional enzyme that, as well as its role in glycolysis, plays a part in various processes such as growth control, hypoxia tolerance and allergic responses.
Domains: Enolase_C (PF00113), Enolase_N (PF03952)

## Reactions
reaction R00658 (experimental data)

## Pathways
glycolysis

## Gene Ontology
Biological process: glycolysis
Cellular component: phosphopyruvate hydratase complex
Molecular function: phosphopyruvate hydratase activity; magnesium ion binding

## References
PMID 23786287

Protein: Alpha-enolase (gene ENO1, UniProt I0J1J1, HMDBP13260); also called 2-phospho-D-glycerate hydro-lyase, Enolase 1